Protein: PTK2 (protein tyrosine kinase 2)
Species: Gallus gallus
Database: PhosphoSitePlus regulatory sites
Protein type: EC 2.7.10.2; KINASE; Kinase, protein; Protein kinase, TK; Protein kinase, tyrosine (non-receptor)
UniProt: Q00944

Modified sites with a known effect (7):
- S30 phosphorylation: PSRPGYPsPRSSEGF | function: molecular association, regulation | protein binding: P130Cas (disrupted) | PMID 11160818
- Y397 phosphorylation: SVSETDDyAEIIDEE | function: molecular association, regulation | protein binding: Src (induced) | PMID 10816598; 7509446
- Y576 phosphorylation: RYMEDSTyYKASKGK | domain PK_Tyr_Ser-Thr | function: activity, induced; phosphorylation; enzymatic activity, induced | PMID 12370821; 9790958
- Y577 phosphorylation: YMEDSTYyKASKGKL | domain PK_Tyr_Ser-Thr | function: activity, induced; phosphorylation; enzymatic activity, induced | PMID 12370821; 9790958
- S722 phosphorylation: PSRPGYPsPRSSEGF | function: molecular association, regulation; enzymatic activity, inhibited | process: cell motility, altered | protein binding: PPP1CA (induced); P130Cas (disrupted) | PMID 11160818; 15975092
- S726 phosphorylation: GYPSPRSsEGFYPSP | function: phosphorylation | note: primes for the GSK3-beta phosphorylation of S722 | PMID 15975092
- Y863 phosphorylation: PAGNQHIyQPVGKPD | function: activity, induced; phosphorylation; enzymatic activity, induced | PMID 12370821; 9790958
